Illustration of how polyamine metabolism orchestrates cancer progression by reprogramming multiple components of the tumour microenvironment (TME)
Polyamine metabolism in cancer: drivers of immune evasion, ferroptosis and therapy resistance. Sainavya Sree Chenna, et al. Expert Rev Mol Med. 2025;27(NA). PMC12935480, F3

Illustration of how polyamine metabolism orchestrates cancer progression by reprogramming multiple components of the tumour microenvironment (TME). (A) Polyamine catabolism, regulated by spermidine/spermine N1 acetyltransferase-1 (SAT1), is influenced by factors such as mucin-1 (MUC1) and hypoxia inducible factor-1 alpha (HIF-1α). This leads to the production of toxic by-products (ROS, H₂O₂, aldehydes) via enzymes like (spermine oxidase) SMOX and peroxisomal N1 acetyl polyamine oxidase (PAOX), enhancing lipid peroxidation and triggering ferroptosis. Iron overload and disrupted regulation of wingless/integrated signalling pathway (Wnt/β-catenin) further exacerbate ferroptotic cell death. Upregulates ornithine decarboxylase 1 enhancing polyamine synthesis. ODC-1 activity, a key polyamine biosynthesis enzyme, is establishing a positive feedback loop. Concurrently, moderate polyamine catabolism via spermidine and SAT1/ SMOX activates glutathione peroxidase-4 (GPX4) axis, elevating glutathione (GSH) and suppressing ferroptosis by inhibiting lipid peroxidation. However, excessive polyamine peroxidation, overwhelming GPX4 defences and triggering ferroptotic cell death. Thus, polyamine metabolism acts as a redox sensitive switch between adaptive antioxidant survival and ferroptotic vulnerability in cancer cells. (B) In the tumour microenvironment elevated polyamine synthesis in cancer cells promotes an immunosuppressive and pro tumorigenic microenvironment. Polyamines induces M2 macrophage polarization, activate myeloid derived suppressor cells (MDSCs), and suppress cluster of differentiation 8 positive (CD8+) T-cell cytotoxicity by reducing interferon-gamma (IFN-γ) production. They also impair cluster of differentiation 4 positive (CD4+) T-cell activation and NK-cell function, facilitating immune evasion. In stromal cells, polyamines enhance endothelial VEGF/HIF-1α signalling, angiogenesis and CAF-mediated extracellular matrix remodelling, collectively sustaining tumour growth and metastatic progression. (C) Under hypoxic conditions, hypoxia inducible factor-1 alpha (HIF-1α) is stabilized, which promotes vascular endothelial growth factor (VEGF) mediated angiogenesis and the epithelial-mesenchymal transition (EMT), contributing to cancer metastasis. Polyamines inhibit prolyl hydroxylases (PHDs), which prevents HIF-1α degradation, thereby sustaining hypoxic signalling. (D) In CSCs, polyamines sustain cancer stem cell (CSC) self-renewal and tumour initiating potential by modulating transcriptional and epigenetic regulators. Increased intracellular polyamines inhibit lysine specific demethylase-1 (LSD-1), resulting in the upregulation of inhibitor differentiation-1(ID1), which contributes to stem cell renewal. On the other side elevated polyamine levels enhance the WNT/β catenin signalling pathway, promoting stemness associate transcriptional activation through Lin28. Polyamines also facilitate eIF5A hypusination (Hp) and activate KAT7 (lysine acetyltransferase 7) supporting the maintenance of CSC characteristics. These molecular events promote CSC plasticity

Automatic matches of the figure's words to Homo sapiens gene names (unchecked): TF, MUC1, SAT1, SLC7A11, SLC3A2, ODC1, CD4, MYC, ARG1, GPX4, CTNNB1, HIF1A, TNF, HP, EIF5A, ID1, KAT7
